MNXR151982: reaction in the MetaNetX namespace

Reaction: (2R,3R)-dihydroquercetin (MNXM1370060) + a reduced flavin (MNXM728238) + O2 (MNXM735438) = an oxidized flavin (MNXM729100) + (2R,3R)-dihydromyricetin (MNXM733711) + H2O (WATER)
Not balanced or not checked.
Compounds:
- (2R,3R)-dihydroquercetin (MNXM1370060; chebi:17948), C15H12O7, charge 0, SMILES O=C1C2=C(O)C=C(O)C=C2O[C@H](C2=CC=C(O)C(O)=C2)[C@H]1O
- a reduced flavin (MNXM728238; chebi:62787), C12H11N4O2*, charge 0, SMILES [*]N1C2=CC(C)=C(C)C=C2NC2=C1NC(=O)NC2=O
- O2 (MNXM735438; chebi:15379), O2, charge 0, SMILES O=O
- an oxidized flavin (MNXM729100; chebi:60531), C12H8N4O2*, charge -1, SMILES [*]N1C2=CC(C)=C(C)C=C2N=C2C(=O)[N-]C(=O)N=C21
- (2R,3R)-dihydromyricetin (MNXM733711; chebi:28429), C15H12O8, charge 0, SMILES O=C1C2=C(O)C=C(O)C=C2O[C@H](C2=CC(O)=C(O)C(O)=C2)[C@H]1O
- H2O (WATER; mnx:WATER), H2O, charge 0, SMILES [H]O[H]

The same reaction in each source database:
- MetaCyc RXN-13718: (+)-taxifolin + dioxygen + a reduced [NADPH-hemoprotein reductase] => (+)-dihydromyricetin + an oxidized [NADPH-hemoprotein reductase] + H2O
